# ydaO-yuaA regulon

Organism: Clostridium kluyveri DSM 555
Source: RegPrecise 3
Regulator type: RNA regulatory element
Size: 2 genes in 2 operons
Method: comparative genomics reconstruction; positions are relative to the first gene's start codon

Regulated operons:
Operon COG3773
  Element: ACAATATCATTAGCC... at -136 (score 85.2)
  COG3773 (CKL_0312): Cell wall hydrolyses involved in spore germination
Operon lysM/COG3773
  Element: ACTATAAAACAAGCC... at -147 (score 88.3)
  lysM/COG3773 (CKL_0667): Peptidoglycan-binding lysin domain / Cell wall hydrolyses involved in spore germination

Biological process: Cell wall metabolism; Osmotic stress response
Regulator family: RF00379
Regulog: ydaO-yuaA - Clostridiaceae
